GCNT1 (Homo sapiens): relations recorded in KEGG
These relations were computed from reaction records, so a cited paper may support only one of the underlying steps.

GCNT1 catalyses a step that follows the step catalysed by B3GLCT; ENTPD3; EXTL3; GBGT1; GCNT3; GCNT4; GXYLT1; GYS2; LFNG; MGAT5B; OGT; PLOD3; PNPT1; POGLUT1; POMGNT1.
GCNT1 catalyses a step that precedes the step catalysed by AK3; B3GLCT; ENTPD3; ENTPD5; EXTL3; GBGT1; GCNT3; GCNT4; GXYLT1; LFNG; MGAT5B; OGT; PLOD3; PNPT1; POGLUT1; POMGNT1.